Left side:
- L-asparagine [L-asparagine zwitterion] (outside): CHEBI:58048; formula C4H8N2O3, charge 0; SMILES NC(=O)C[C@H]([NH3+])C(=O)[O-]
- H(+) [hydron] (outside): CHEBI:15378; formula H, charge 1; SMILES [H+]
Right side:
- L-asparagine [L-asparagine zwitterion] (inside): CHEBI:58048; formula C4H8N2O3, charge 0; SMILES NC(=O)C[C@H]([NH3+])C(=O)[O-]
- H(+) [hydron] (inside): CHEBI:15378; formula H, charge 1; SMILES [H+]
Status: approved, transport across a membrane, chemically balanced.

Enzymes curated in Swiss-Prot (4 proteins, 1 organisms):
- Arabidopsis thaliana (Mouse-ear cress): AAP2, Amino acid permease 2 (Q38967; physiological direction left-to-right; experimental; PMID:8281191); AAP1, Amino acid permease 1 (Q42400; physiological direction left-to-right; experimental; PMID:8281191); LHT1, Lysine histidine transporter 1 (Q9FKS8; physiological direction left-to-right; experimental; PMID:16816136); CAT6, Cationic amino acid transporter 6 (Q9LZ20; physiological direction left-to-right; curator inference; PMID:17052324)

Literature: PMID:8567681, PMID:12148530

These participants make up RHEA:87795: L-asparagine(out) + H(+)(out) = L-asparagine(in) + H(+)(in)
Cross-references: EcoCyc TRANS-RXN-262; MetaCyc TRANS-RXN-262
